Kluyveromyces_marxianus-GEM: Alanine, aspartate and glutamate metabolism
Organism: Kluyveromyces marxianus
23 reactions and 23 genes.

1. L-Alanine:2-oxoglutarate aminotransferase (r_0584), EC 2.6.1.2
   2-oxoglutarate + L-alanine <=> L-glutamate + pyruvate  (mitochondrion)
   Genes: ALT1

2. L-Aspartate:2-oxoglutarate aminotransferase (r_0592), EC 2.6.1.1
   2-oxoglutarate + L-aspartate <=> L-glutamate + oxaloacetate  (mitochondrion)
   Genes: AAT1 or AAT2

3. L-Alanine:glyoxylate aminotransferase (r_0593), EC 2.6.1.44
   glyoxylate + L-alanine <=> L-glycine + pyruvate  (cytoplasm)
   Genes: AGX1

4. (S)-1-pyrroline-5-carboxylate:NAD+ oxidoreductase (r_0597), EC 1.5.1.12
   (S)-1-pyrroline-5-carboxylate + 2 H2O + NAD => H+ + L-glutamate + NADH  (mitochondrion)
   Genes: KLMA_30424

5. (S)-1-pyrroline-5-carboxylate:NADP+ oxidoreductase (r_0598), EC 1.5.1.12
   (S)-1-pyrroline-5-carboxylate + 2 H2O + NADP(+) => H+ + L-glutamate + NADPH  (mitochondrion)
   Genes: KLMA_30424

6. Succinate-semialdehyde:NAD+ oxidoreductase (r_0600), EC 1.2.1.16, 1.2.1.24
   H2O + NAD + succinic semialdehyde => 2 H+ + NADH + succinate  (mitochondrion)
   Genes: gabD or gabD

7. Succinate-semialdehyde:NADP+ oxidoreductase (r_0602), EC 1.2.1.16
   H2O + NADP(+) + succinic semialdehyde => 2 H+ + NADPH + succinate  (mitochondrion)
   Genes: gabD or gabD

8. L-glutamate:NAD+ oxidoreductase (transaminating) (r_0585), EC 1.4.1.14
   2-oxoglutarate + H+ + L-glutamine + NADH => 2 L-glutamate + NAD  (cytoplasm)
   Genes: GLT1

9. L-Glutamate:NADP+ oxidoreductase (deaminating) (r_0587), EC 1.4.1.3, 1.4.1.4
   H2O + L-glutamate + NADP(+) => 2-oxoglutarate + ammonium + H+ + NADPH  (cytoplasm)
   Genes: GDH3

10. L-Glutamate:NAD+ oxidoreductase (deaminating) (r_0586), EC 1.4.1.2, 1.4.1.3
   2-oxoglutarate + ammonium + H+ + NADH => H2O + L-glutamate + NAD  (cytoplasm)
   Genes: GDH2 or GDH3

11. L-Glutamate:ammonia ligase (ADP-forming) (r_0588), EC 6.3.1.2
   ammonium + ATP + L-glutamate => ADP + H+ + L-glutamine + phosphate  (cytoplasm)
   Genes: GLN1

12. L-Glutamine amidohydrolase (r_0589), EC 3.5.1.2, 3.5.1.38, 6.3.5.4, 6.3.5.5
   H2O + L-glutamine => ammonium + L-glutamate  (cytoplasm)
   Genes: ASN1 or CPA1 or CPA2 or KLMA_20665 or URA2

13. L-glutamate 1-carboxy-lyase (4-aminobutanoate-forming) (r_0590), EC 4.1.1.15
   H+ + L-glutamate => CO2 + gamma-aminobutyrate  (cytoplasm)
   Genes: GAD1

14. 4-aminobutanoate:2-oxoglutarate aminotransferase (r_0605), EC 2.6.1.19
   2-oxoglutarate + gamma-aminobutyrate <=> L-glutamate + succinic semialdehyde  (cytoplasm)
   Genes: ARG8 or CAR2 or UGA1

15. L-Aspartate:2-oxoglutarate aminotransferase (r_0591), EC 2.6.1.1
   2-oxoglutarate + L-aspartate <=> L-glutamate + oxaloacetate  (cytoplasm)
   Genes: AAT1 or AAT2

16. Succinate-semialdehyde:NAD+ oxidoreductase (r_0599), EC 1.2.1.16, 1.2.1.24
   H2O + NAD + succinic semialdehyde => 2 H+ + NADH + succinate  (cytoplasm)
   Genes: gabD or gabD

17. Succinate-semialdehyde:NADP+ oxidoreductase (r_0601), EC 1.2.1.16
   H2O + NADP(+) + succinic semialdehyde => 2 H+ + NADPH + succinate  (cytoplasm)
   Genes: gabD or gabD

18. L-aspartate:L-glutamine amido-ligase (AMP-forming) (r_0596), EC 6.3.5.4
   ATP + H2O + L-aspartate + L-glutamine => AMP + diphosphate + H+ + L-asparagine + L-glutamate  (cytoplasm)
   Genes: ASN1 or KLMA_20665

19. L-Asparagine amidohydrolase (r_0595), EC 3.5.1.1, 3.5.1.38
   H2O + L-asparagine => ammonium + L-aspartate  (cytoplasm)
   Genes: ASP1

20. L-aspartate:ammonia ligase (AMP-forming) (r_0594), EC 6.3.1.1, 6.3.5.4
   ammonium + ATP + L-aspartate => AMP + diphosphate + H+ + L-asparagine  (cytoplasm)
   Genes: ASN1 or KLMA_20665

21. L-Citrulline:L-aspartate ligase (AMP-forming) (r_0606), EC 6.3.4.5
   ATP + L-aspartate + L-citrulline => (N(omega)-L-arginino)succinic acid + AMP + diphosphate + H+  (cytoplasm)
   Genes: ARG1

22. 2-(Nomega-L-arginino)succinate arginine-lyase (fumarate-forming) (r_0604), EC 4.3.2.1
   (N(omega)-L-arginino)succinic acid => fumarate + L-arginine  (cytoplasm)
   Genes: ARG4

23. L-glutamine:D-fructose-6-phosphate isomerase (deaminating); (r_0603), EC 2.6.1.16
   D-fructose 6-phosphate + H+ + L-glutamine => alpha-D-glucosamine 6-phosphate + L-glutamate  (cytoplasm)
   Genes: GFA1